FNBP1: innate immunity interactions
Curated in InnateDB. Organism: Homo sapiens.

- FASLG physically associates with FNBP1 (FBP17) (physical association). coimmunoprecipitation, epithelial cell, embryonic kidney cell line, PMID 24291222